A drug

## Properties
  Formula: C19H21N5O3S. 2HCl
  Exact mass: 471.0899
  Mol weight: 472.39

## Efficacy
  Anti-ulcerative, H2 receptor antagonist

## Targets
  HRH2

## Interactions
  Drug interaction

## Class
  Gastrointestinal agent
  DG01975  Agents for peptic ulcer
  DG01481  Histamine receptor H2 antagonist

This drug is Oxmetidine hydrochloride (USAN).
KEGG drug D05306

## Classification
  Drug groups > Gastrointestinal agent > DG01975  Agents for peptic ulcer > DG01481  Histamine receptor H2 antagonist > DG01225  Oxmetidine
  Target-based classification of drugs > G Protein-coupled receptors > Rhodopsin family > Histamine > HRH2

## Comment
  Chemical structure group: DG01225

## Cross-references
  CAS: 63204-23-9
  PubChem: 47207005
  LigandBox: D05306
  NIKKAJI: J245.024K
